Pathway figure: Metabolic cooperativity between oocytes and cumulus cells, and the role of oocyte-derived paracrine factors in promoting metabolism in cumulus cells
Paper: Mouse Oocyte Control of Granulosa Cell Development and Function: Paracrine Regulation of Cumulus Cell Metabolism. You-Qiang Su, et al. Semin Reprod Med. ;27(1):32-42. PMC2742468, F1
Automatic matches of the figure's words to Homo sapiens gene names (unchecked): SLC38A3, BMP15, GDF9, PFKP, ALDOA, ENO1, LDHA, TPI1, MVK, PMVK, EBP, FDPS, SQLE
Automatic matches of the figure's words to Mus musculus gene names (unchecked): Slc38a3, Bmp15, Gdf9, Pfkp, Aldoa, Eno1, Ldha, Tpi1, Mvk, Cyp51, Pmvk, Ebp, Fdps, Sqle

Caption: Metabolic cooperativity between oocytes and cumulus cells, and the role of oocyte-derived paracrine factors in promoting metabolism in cumulus cells. Oocytes are deficient in metabolizing glucose by glycolysis, synthesizing cholesterol from acetate and taking up alanine directly, as compared with cumulus cells. Oocytes obtain products of the glycolysis (e.g., pyruvate) and cholesterol biosynthesis (e.g., cholesterol) pathway, as well as alanine from cumulus cells. Oocytes, via secreting paracrine factors, promote these metabolic processes in cumulus cells by promoting the expression of transcripts encoding key enzymes in the corresponding pathways, as well as the expression Slc38a3 encoding an amino acid transporter for L-alanine. GDF9 and BMP15 are involved in promoting cholesterol biosynthesis in cumulus cells, while cooperation between BMP15 and FGFs are required for promoting glycolysis. Which oocyte-derived paracrine factor(s) participate in the induction of Slc38a3 expression, as well as L-alanine uptake by cumulus cells are unknown.
